CDP-diacylglycerol biosynthesis II (PWY0-1319)

Organism: Pseudomonas aeruginosa PAO1
Source: PAMDB

Proteins:
Glycerol-3-phosphate dehydrogenase [NAD(P)+] (gpsA, PA1614); Lipopolysaccharide export system protein lptA (lptA, PA0005); Phosphatidate cytidylyltransferase (cdsA, PA3651); probable phosphatidate cytidylyltransferase (PA2536); Acyl carrier protein (acpP, PA2966)

Metabolites:
Hydrogen ion; diphosphate; glycerone phosphate; sn-glycerol 3-phosphate; CTP